Transfer of ketol group: reactions of human microbiome metabolites

Source: MiMeDB, the Microbial Metabolites Database

Reactions (main precursor => main product)
Xylulose 5-phosphate => D-Sedoheptulose 7-phosphate; enzyme: Transketolase 1; found in 1 microbe, among them Escherichia coli; source PathBank
Xylulose 5-phosphate => D-Sedoheptulose 7-phosphate; enzyme: Transketolase 1; found in 1 microbe; source PathBank
D-Erythrose 4-phosphate => D-Glyceraldehyde 3-phosphate; enzyme: Transketolase 1; found in 1 microbe; source PathBank
D-Glyceraldehyde 3-phosphate => D-Erythrose 4-phosphate; enzyme: Transketolase 1; found in 1 microbe; source PathBank
D-Sedoheptulose 7-phosphate => Xylulose 5-phosphate; enzyme: Transketolase 1; found in 1 microbe; source PathBank